# Benzylpenicillin
KEGG drug group DG00534
Also called: Penicillin G

## Class
- Antibacterial
- DG01710  beta-Lactam antibiotic
- DG01713  Penicillin skeleton group
- DG01480  Penicillin
- DG01778  beta-Lactamase sensitive penicillin

## Members
- D02336  Benzylpenicillin (INN)
- D01053  Penicillin G potassium (USP); Benzylpenicillin potassium (JP18)  <JP/US>
- D02157  Penicillin G benzathine (USP); Benzylpenicillin benzathine hydrate (JP18)  <JP/US>
- D02461  Penicillin G procaine (USP)
- D05408  Penicillin G sodium (USP)  <US>
- D07712  Clemizole penicillin (INN)

## Comment
- ATC code: J01CE01 S01AA14
